MNXR169318: iodide peroxidase

Reaction: [thyroglobulin]-3-iodo-L-tyrosine (MNXM1090449) + iodide (MNXM1371248) + H2O2 (MNXM732620) = [thyroglobulin]-3,5-diiodo-L-tyrosine (MNXM1090450) + 2 H2O (WATER)
Not balanced or not checked.
EC numbers: 1.11.1.8 (iodide peroxidase)

The same reaction in each source database:
- Rhea 48960: [thyroglobulin]-3-iodo-L-tyrosine + iodide + H2O2 + H(+) = [thyroglobulin]-3,5-diiodo-L-tyrosine + 2 H2O
